Organism: Glaesserella parasuis serovar 5 (strain SH0165) (Haemophilus parasuis)

Sub-pathway: dUMP from dCTP (dUTP route)
Step 1 of 2: dCTP deaminase, gene dcd (HAPS_0696), UniProt B8F4U0, EC 3.5.4.13
  dCTP + H2O + H(+) = dUTP + NH4(+) [RHEA:22680]
  Evidence for the pathway: by sequence model
Step 2 of 2: Deoxyuridine 5'-triphosphate nucleotidohydrolase, gene dut (HAPS_2046), UniProt B8F854, EC 3.6.1.23
  dUTP + H2O = dUMP + diphosphate + H(+) [RHEA:10248]
  Cofactors: Mg(2+)
  Evidence for the pathway: by sequence model

Pathway: dUMP biosynthesis (pyrimidine metabolism) in Glaesserella parasuis serovar 5 (strain SH0165) (Haemophilus parasuis).
